MNXR105929: Amino Acid-Polyamine-Organocation (APC)

Reaction: L-proline (MNXM114) [side 1] + L-arginine (MNXM739527) [side 2] = L-proline (MNXM114) [side 2] + L-arginine (MNXM739527) [side 1]
Mass and charge balanced. Transport between compartments.
Compounds:
- L-proline (MNXM114; chebi:60039), C5H9NO2, charge 0, SMILES O=C([O-])[C@@H]1CCC[NH2+]1
- L-arginine (MNXM739527; chebi:32682), C6H15N4O2, charge 1, SMILES NC(=[NH2+])NCCC[C@H]([NH3+])C(=O)[O-]
EC numbers: 2.A.3.8.15

The same reaction in each source database:
- BiGG r2018 (Amino Acid-Polyamine-Organocation (APC)): L-Arginine [cytosol] + L-Proline [extracellular] = L-Proline [cytosol] + L-Arginine [extracellular]
- VMH r2018: L-arginine [extracellular] + L-proline [cytosol] => L-arginine [cytosol] + L-proline [extracellular]
